MIBiG BGC0000487: carnocyclin

Organism: Carnobacterium maltaromaticum (NCBI taxon 2751)
Biosynthetic class: ribosomal, unmodified
Locus: EU624394.2
Annotation: completeness unknown, quality questionable.

Compounds
carnocyclin: bioactivity: antibacterial

Genes, in cluster order
ADO17953.1 (59 aa, + strand): hypothetical protein
ADO17954.1 (83 aa, + strand): hypothetical protein
cclB (ADO17955.1; 483 aa, + strand): CclB
cclI (ADO17956.1; 60 aa, + strand): CclI
cclT (ADO17957.1; 208 aa, + strand): CclT. predicted role: transport
cclC (ADO17958.1; 192 aa, + strand): CclC
cclD (ADO17959.1; 160 aa, + strand): CclD
cclA (ACC93994.1; 64 aa, + strand): carnocyclin A precursor. predicted role: biosynthetic; domains TIGR03651
cclE (ADO17960.1; 150 aa, + strand): CclE
cclF (ADO17961.1; 400 aa, + strand): CclF. predicted role: transport
cclG (ADO17962.1; 227 aa, + strand): CclG. predicted role: transport
cclH (ADO17963.1; 398 aa, + strand): CclH
ADO17964.1 (40 aa, + strand): hypothetical protein
ADO17965.1 (143 aa, - strand): hypothetical protein
trxA (ADO17966.1; 143 aa, + strand): TrxA

References: PMID 18552180